MNXR146734: UDP-2,3-bis[(3R)-3-hydroxymyristoyl]-alpha-D-glucosamine 2,3-bis[(3R)-3-hydroxymyristoyl]-beta-D-glucosaminyl 1-phosphate phosphohydrolase

Reaction: UMP (MNXM1104823) + 2-N,3-O-bis[(3R)-3-hydroxytetradecanoyl]-alpha-D-glucosaminyl 1-phosphate (MNXM1371373) + 2 H(+) (MNXM1) = UDP-2-N,3-O-bis[(3R)-3-hydroxytetradecanoyl]-alpha-D-glucosamine (MNXM722355) + H2O (WATER)
Mass and charge balanced.
EC numbers: 3.6.1.54 (UDP-2,3-diacylglucosamine diphosphatase)

The same reaction in each source database:
- KEGG R04549 (UDP-2,3-bis[(3R)-3-hydroxymyristoyl]-alpha-D-glucosamine 2,3-bis[(3R)-3-hydroxymyristoyl]-beta-D-glucosaminyl 1-phosphate phosphohydrolase): UDP-2,3-bis(3-hydroxytetradecanoyl)glucosamine + H2O <=> UMP + Lipid X
- MetaCyc LIPIDXSYNTHESIS-RXN: H2O + UDP-2-N,3-O-bis[(3R)-3-hydroxytetradecanoyl]-alpha-D-glucosamine => 2 H+ + lipid X (E. coli) + UMP
- Rhea 25213: UDP-2-N,3-O-bis[(3R)-3-hydroxytetradecanoyl]-alpha-D-glucosamine + H2O = 2-N,3-O-bis[(3R)-3-hydroxytetradecanoyl]-alpha-D-glucosaminyl 1-phosphate + UMP + 2 H(+)
- ModelSEED rxn03130 (UDP-2,3-bis[(3R)-3-hydroxymyristoyl]-alpha-D-glucosamine 2,3-bis[(3R)-3-hydroxymyristoyl]-beta-D-glucosaminyl 1-phosphate phosphohydrolase; R04549; UDP-2,3-bis(3-hydroxytetradecanoyl)glucosamine diphosphatase; UDP-2,3-diacylglucosamine diphosphatase; UDP-2,3-diacylglucosamine hydrolase; UDP-2,3-diacylglucosamine pyrophosphatase; lpxH (gene name); udp-2,3-diacylglucosamine hydrolase; ybbF (gene name)): H2O + UDP-2,3-bis(3-hydroxytetradecanoyl)glucosamine = 2 H+ + UMP + Lipid X
- ModelSEED rxn20046 (UDP-2,3-diacylglucosamine pyrophosphatase; LIPIDXSYNTHESIS-RXN.p; UDP-2,3-bis(3-hydroxytetradecanoyl)glucosamine diphosphatase; UDP-2,3-bis[(3R)-3-hydroxymyristoyl]-alpha-D-glucosamine 2,3-bis[(3R)-3-hydroxymyristoyl]-beta-D-glucosaminyl 1-phosphate phosphohydrolase; UDP-2,3-diacylglucosamine diphosphatase; UDP-2,3-diacylglucosamine hydrolase; lpxH (gene name); udp-2,3-diacylglucosamine hydrolase; ybbF (gene name)): H2O + UDP-2,3-bis(3-hydroxytetradecanoyl)glucosamine = 2 H+ + UMP + Lipid X
